host glycan degradation locus of uncultured bacterium (PUL0110)
============================================================

Experimentally studied polysaccharide utilization locus (dbCAN-PUL).
Substrate: host glycan
Direction: degradation
Organism: uncultured bacterium
Genome: LR131280.1, 35-30809
Loci: VDS02539.1-VDS02566.1
Evidence: fosmid library screen, lectin binding assay
PMID: 31275257
CAZyme families: GH2
Paper: Investigating Host Microbiota Relationships Through Functional Metagenomics. 31275257, Front Microbiol. 2019 Jun 7;10:1286. doi: 10.3389/fmicb.2019.01286. eCollection 2019.

The human Intestinal mucus is formed by glycoproteins, the O- and N-linked glycans which constitute a crucial source of carbon for commensal gut bacteria, especially when deprived of dietary glycans of plant origin. In recent years, a dozen carbohydrate-active enzymes from cultivated mucin degraders have been characterized. But yet, considering the fact that uncultured species predominate in the human gut microbiota, these biochemical data are far from exhaustive. In this study, we used functional metagenomics to identify new metabolic pathways in uncultured bacteria involved in harvesting mucin glycans. First, we performed a high-throughput screening of a fosmid metagenomic library constructed from the ileum mucosa microbiota using chromogenic substrates. The screening resulted in the isolation of 124 clones producing activities crucial in the degradation of human O- and N-glycans, namely sialidases, beta-D-N-acetyl-glucosaminidase, beta-D-N-acetyl-galactosaminidase, and/or beta-D-mannosidase. Thirteen of these clones were selected based on their diversified functional profiles and were further analyzed on a secondary screening. This step consisted of lectin binding assays to demonstrate the ability of the clones to degrade human intestinal mucus. In total, the structural modification of several mucin motifs, sialylated mucin ones in particular, was evidenced for nine clones. Sequencing their metagenomic loci highlighted complex catabolic pathways involving the complementary functions of glycan sensing, transport, hydrolysis, deacetylation, and deamination, which were sometimes associated with amino acid metabolism machinery. These loci are assigned to several Bacteroides and Feacalibacterium species highly prevalent and abundant in the gut microbiome and explain the metabolic flexibility of gut bacteria feeding both on dietary and human glycans.

Genes in order:

VDS02539.1, 36-686 (+): hypothetical protein
VDS02540.1, 933-1412 (+): DNA-binding protein, histone-like family
VDS02541.1, 1404-1517 (-): hypothetical protein
VDS02542.1, 1539-1766 (+): FIG00408671: hypothetical protein
VDS02543.1, 1900-2352 (+): FIG00414849: hypothetical protein
VDS02544.1, 2414-2962 (+): FIG00406732: hypothetical protein
VDS02545.1, 3012-3689 (+): transcription factor, Trans_reg_C
VDS02546.1, 3686-4975 (+): signal transduction protein, HisKA
VDS02547.1, 5068-5508 (+): putative periplasmic protein
VDS02548.1, 5545-6048 (+): FIG00404078: hypothetical protein
VDS02549.1, 6136-7347 (-): L-serine dehydratase, beta subunit / L-serine dehydratase, alpha subunit
VDS02550.1, 7404-9941 (-): Recombination inhibitory protein MutS2
VDS02551.1, 11541-14270 (+): RecD-like DNA helicase YrrC
VDS02552.1, 14318-14656 (-): Mobile element protein
VDS02553.1, 14814-14933 (+): hypothetical protein
VDS02554.1, 15093-15383 (+): hypothetical protein
VDS02555.1, 15787-16311 (+): Flavodoxin
VDS02556.1, 16308-17417 (+): CE7, Dienelactone hydrolase and related enzymes
VDS02557.1, 17424-18479 (-): FIG00413549: hypothetical protein
VDS02558.1, 18791-19813 (+): S-layer domain
VDS02559.1, 19810-20559 (+): transporter, TC 3.A.1.132.8
VDS02560.1, 20552-21508 (+): ABC-type transport, permease protein
VDS02561.1, 21880-22032 (-): hypothetical protein
VDS02562.1, 22186-24708 (+): CAZyme, GH2
VDS02563.1, 24755-27868 (-): transporter, TC 2.A.21.9.2
VDS02564.1, 28049-28753 (-): FIG00406312: hypothetical protein
VDS02565.1, 28935-29483 (+): signal transduction protein, Sigma70_r2,Sigma70_r4_2
VDS02566.1, 29484-30809 (+): RNA polymerase ECF-type sigma factor